MNXR186679: reaction in the MetaNetX namespace

Reaction: acetyl-CoA + N-terminal L-methionyl-L-isoleucine residue = CoA
Not balanced or not checked.
Compounds:
- acetyl-CoA (MNXM1104266; chebi:57288), C23H34N7O17P3S, charge -4, SMILES CC(=O)SCCNC(=O)CCNC(=O)[C@H](O)C(C)(C)COP(=O)([O-])OP(=O)([O-])OC[C@H]1O[C@@H](N2C=NC3=C2N=CN=C3N)[C@H](O)[C@@H]1OP(=O)([O-])[O-]
- N-terminal L-methionyl-L-isoleucine residue (MNXM163487; chebi:133380), C11H22N2O2S*, charge 1, SMILES [*]C(=O)[C@@H](NC(=O)[C@@H]([NH3+])CCSC)[C@@H](C)CC
- CoA (MNXM727276; chebi:57287), C21H32N7O16P3S, charge -4, SMILES CC(C)(COP(=O)([O-])OP(=O)([O-])OC[C@H]1O[C@@H](N2C=NC3=C2N=CN=C3N)[C@H](O)[C@@H]1OP(=O)([O-])[O-])[C@@H](O)C(=O)NCCC(=O)NCCS

The same reaction in each source database:
- ModelSEED rxn46085: Acetyl-CoA + L-methionyl-L-isoleucyl-Protein = CoA + H+
